EC 2.8.3.28: phenylsuccinyl-CoA transferase

Reaction catalysed:
- phenylsuccinate + succinyl-CoA = 2-phenylsuccinyl-CoA + succinate
- phenylsuccinate + succinyl-CoA = 3-phenylsuccinyl-CoA + succinate
Comments:
- The enzyme, characterized from the bacterium Aromatoleum aromaticum, is involved in degradation of (indol-3-yl)acetate, where it is believed to function on (2-aminophenyl)succinate.
- It has a broad substrate specificity toward other C-4 dicarboxylic acids, phenylacetate, and the non-physiological compound 2-naphthylacetate.
- The enzyme produces 2- and 3-phenylsuccinyl-CoA in equimolar amounts.
- It can also perform an intramolecular transfer of the CoA moiety to convert 2-phenylsuccinyl-CoA to 3-phenylsuccinyl-CoA.
Class: Transferases (EC 2.-.-.-) > Transferring sulfur-containing groups (EC 2.8.-.-) > CoA-transferases (EC 2.8.3.-)
Rhea reactions: (R)-2-benzylsuccinate + succinyl-CoA = (R)-2-benzylsuccinyl-CoA + succinate (RHEA:16469); phenylsuccinate + succinyl-CoA = 2-phenylsuccinyl-CoA + succinate (RHEA:69735); phenylsuccinate + succinyl-CoA = 3-phenylsuccinyl-CoA + succinate (RHEA:69739); (S)-2-benzylsuccinate + succinyl-CoA = (S)-2-benzylsuccinyl-CoA + succinate (RHEA:69743); (indol-3-yl)acetate + succinyl-CoA = (indol-3-yl)acetyl-CoA + succinate (RHEA:69747)

Swiss-Prot proteins (1 in 1 organisms):
- Aromatoleum aromaticum (strain DSM 19018 / LMG 30748 / EbN1) (Azoarcus sp. (strain EbN1)): iaaL (Q5P5Z3)
